Working model for DAF-7/TGFB pathway modulation of dauer formation in larvae and of germ line mitosis in the adult
Antagonistic Smad transcription factors control the dauer/non-dauer switch in C. elegans. Donha Park, et al. Development. 2010 Feb 1;137(3):477-485. PMC2858912, F5

Working model for DAF-7/TGFβ pathway modulation of dauer formation in larvae and of germ line mitosis in the adult. The DAF-14 and DAF-5 Smads are components of dauer signaling, but are not involved in DAF-3-mediated feedback repression of daf-7 and daf-8 transcription. The DAF-7 ligand activates the DAF-4 and DAF-1 receptors, which in turn activate DAF-8. Genetic data showing that DAF-8 inhibits the DAF-3 Co-Smad to prevent dauer formation in larvae is extended here by demonstration of direct protein-protein interactions between DAF-8, DAF-14 and DAF-3. In adults, DAF-8 acts independently of DAF-14 and DAF-3 to repress (directly or indirectly) lag-2 transcription. The adult pathway for modulation of germ line mitosis does not involve DAF-14 or DAF-3. Although we have not shown directly that DAF-1 signals to DAF-8 to inhibit adult germ line mitosis, it is a likely candidate because DAF-1 is co-expressed with DAF-8 in DTCs, and daf-1(m40) shares the extended mitotic zone phenotype with daf-8 (see Fig. S2A in the supplementary material).

Text mining of the figure suggests these Caenorhabditis elegans genes: daf-8, daf-3, daf-14, daf-5, daf-1, daf-7, daf-4, lag-2
